Pir (MGI:MGI:1916906)
Organism: Mus musculus
Type: Gene Ontology causal activity model

Annotated activities:
- Pir acts causally upstream of or within monocyte differentiation [PMID 20010624]
- Pir acts causally upstream of or within myeloid cell differentiation [PMID 20010624]